Molecular weight–dependent HA signaling pathways in periodontal disease and tissue repair
The Emerging Role of Hyaluronic Acid as a Multifunctional Regenerative Agent in Periodontal Healing. Andrei-Mario Bădărău-Șuster, et al. Gels. 2026 Mar;12(3). PMC13024987, F2

Molecular weight–dependent HA signaling pathways in periodontal disease and tissue repair. HMW-HA exerts protective and pro-regenerative effects on periodontal tissues primarily through CD44 clustering and receptor-mediated signaling. CD44 activation suppresses IKK activity, stabilizes IκBα, and limits NF-κB nuclear translocation, thereby promoting an anti-inflammatory phenotype. This signaling cascade enhances ECM stabilization, increases collagen synthesis, elevates TIMPs, reduces MMP activity, and supports fibroblast migration, angiogenesis, and tissue repair. Additionally, HMW-HA forms a hydrated pericellular matrix that limits DAMP-mediated TLR activation. In contrast, LMW-HA fragments act as DAMPs and activate TLR4-dependent innate immune signaling. TLR4 engagement recruits MyD88 and IRAK kinases, leading to TRAF6/TAK1 mediated activation of both the IKK–NF-κB and MAPK pathways. NF-κB nuclear translocation induces the production of pro-inflammatory cytokines (IL-1β, TNF-α, and IL-6), increases oxidative stress, and upregulates MMP-8 and MMP-9, resulting in ECM degradation. Matrix breakdown further generates additional HA fragments, creating a positive feedback loop that sustains inflammation. Moreover, NF-κB-driven RANKL expression promotes osteoclast differentiation and activity, contributing to alveolar bone resorption and impaired periodontal healing. Together, these opposing mechanisms position HMW-HA as a regulator of tissue homeostasis and repair, whereas LMW-HA amplifies inflammatory signaling and periodontal tissue destruction through NF-κB–dependent pathways. In contrast, periodontal dysbiosis, characterized by pathogenic “red complex” bacteria such as Porphyromonas gingivalis, Treponema denticola, and Tannerella forsythia, results in the release of pathogen-associated molecular patterns (PAMPs), including lipopolysaccharides and fimbriae, which activate TLR2/4. TLR engagement recruits MyD88 and IRAK kinases, leading to TRAF6/TAK1-mediated activation of both the NF-κB and MAPK pathways. (Abbreviations: HA—hyaluronic acid, HMW-HA—high-molecular-weight hyaluronic acid, LMW-HA—low-molecular-weight hyaluronic acid, CD44—cluster of differentiation 44, IKK—IκB kinase, NF-κB—nuclear factor kappa-light-chain-enhancer of activated B cells, ECM—extracellular matrix, TIMPs—tissue inhibitor of metalloproteinases, MMP—matrix metalloproteinase, DAMP—damage-associated molecular pattern, TLR—toll-like receptor, MyD88—myeloid differentiation primary response 88, IRAK—interleukin-1 receptor–associated kinase, TRAF6—TNF receptor–associated factor 6, TAK1—transforming growth factor-β–activated kinase 1, MAPK—mitogen-activated protein kinase, IL-1β/6/10/11—interleukin-1 beta/6/10/11, TNF-α—tumor necrosis factor alpha, RANKL—receptor activator of nuclear factor κB ligand, RHAMM—receptor for hyaluronic acid-mediated motility, PAMPs—pathogen-associated molecular patterns, NOX—NADPH oxidase, DAMPs—damage-associated molecular patterns, Arg-1—Arginase-1, SMAD—Sma + Mad proteins, TGF-β—transforming growth factor beta, IκBα—inhibitor of kappa B alpha, ↓—down arrow means decreased effect/level and ↑—up arrow means increased effect/level)

Possible Homo sapiens genes, matched automatically to the figure's text: CD44, MYD88, TRAF6, ARG1
